RHEA:19993: peptide-methionine (S)-S-oxide reductase (part 2 of 2)

Enzyme classification: EC 1.8.4.11, peptide-methionine (S)-S-oxide reductase; EC 1.8.4.13, L-methionine (S)-S-oxide reductase
Equation: [thioredoxin]-disulfide + L-methionine + H2O = L-methionine (S)-S-oxide + [thioredoxin]-dithiol
Left side:
- [thioredoxin]-disulfide: GENERIC:10700; reactive part L-cystine residue (CHEBI:50058, position n/n+3)
- L-methionine [L-methionine zwitterion]: CHEBI:57844; formula C5H11NO2S, charge 0; SMILES CSCC[C@H]([NH3+])C(=O)[O-]
- H2O [water]: CHEBI:15377; formula H2O, charge 0; SMILES O
Right side:
- L-methionine (S)-S-oxide [L-methionine (S)-S-oxide zwitterion]: CHEBI:58772; formula C5H11NO3S, charge 0; SMILES C[S@](=O)CC[C@H]([NH3+])C(=O)[O-]
- [thioredoxin]-dithiol: GENERIC:10698; reactive part L-cysteine residue (CHEBI:29950, position n); reactive part L-cysteine residue (CHEBI:29950, position n+3)
Reaction SMILES (left to right): *N[C@@H](CSSC[C@H](N*)C(*)=O)C(*)=O.CSCC[C@H]([NH3+])C(=O)[O-].[H]O[H]>>C[S@](=O)CC[C@H]([NH3+])C(=O)[O-].*N[C@@H](CS)C(*)=O.*N[C@@H](CS)C(*)=O
Status: approved, chemically balanced.
Gene Ontology function: GO:0033744 L-methionine (S)-S-oxide reductase activity
Cross-references: EcoCyc 1.8.4.13-RXN; MetaCyc 1.8.4.13-RXN; KEGG R07606

- Mycobacterium sp. (strain JLS): msrA, Peptide methionine sulfoxide reductase MsrA (A3Q7V7; by sequence model)
- Mycobacterium sp. (strain KMS): msrA, Peptide methionine sulfoxide reductase MsrA (A1UNG1; by sequence model)
- Mycobacterium sp. (strain MCS): msrA, Peptide methionine sulfoxide reductase MsrA (Q1B1N8; by sequence model)
- Mycobacterium tuberculosis (strain ATCC 25177 / H37Ra): msrA, Peptide methionine sulfoxide reductase MsrA (A5TYL2; by sequence model)
- Mycobacterium tuberculosis (strain ATCC 25618 / H37Rv): msrA, Peptide methionine sulfoxide reductase MsrA (P9WJM5; by sequence model)
- Mycobacterium tuberculosis (strain CDC 1551 / Oshkosh): msrA, Peptide methionine sulfoxide reductase MsrA (P9WJM4; by sequence model)
- Mycobacterium ulcerans (strain Agy99): msrA, Peptide methionine sulfoxide reductase MsrA (A0PWH2; by sequence model)
- Mycolicibacterium gilvum (strain PYR-GCK) (Mycobacterium gilvum (strain PYR-GCK)): msrA, Peptide methionine sulfoxide reductase MsrA (A4T413; by sequence model)
- Mycolicibacterium paratuberculosis (strain ATCC BAA-968 / K-10) (Mycobacterium paratuberculosis): msrA, Peptide methionine sulfoxide reductase MsrA (Q73U14; by sequence model)
- Mycolicibacterium vanbaalenii (strain DSM 7251 / JCM 13017 / BCRC 16820 / KCTC 9966 / NRRL B-24157 / PYR-1) (Mycobacterium vanbaalenii): msrA, Peptide methionine sulfoxide reductase MsrA (A1TH24; by sequence model)
- Mycoplasmoides genitalium (strain ATCC 33530 / DSM 19775 / NCTC 10195 / G37) (Mycoplasma genitalium): msrA, Peptide methionine sulfoxide reductase MsrA (P47648)
- Mycoplasmoides pneumoniae (strain ATCC 29342 / M129 / Subtype 1) (Mycoplasma pneumoniae): msrA, Peptide methionine sulfoxide reductase MsrA (P75188)
- Mycoplasmopsis pulmonis (strain UAB CTIP) (Mycoplasma pulmonis): msrA, Peptide methionine sulfoxide reductase MsrA (Q98PE5; by sequence model)
- Natronomonas pharaonis (strain ATCC 35678 / DSM 2160 / CIP 103997 / JCM 8858 / NBRC 14720 / NCIMB 2260 / Gabara) (Halobacterium pharaonis): msrA, Peptide methionine sulfoxide reductase MsrA (Q3IUS0; by sequence model)
- Nautilia profundicola (strain ATCC BAA-1463 / DSM 18972 / AmH): msrA, Peptide methionine sulfoxide reductase MsrA (B9LA36; by sequence model)
- Neisseria gonorrhoeae: msrAB, Peptide methionine sulfoxide reductase MsrA/MsrB (P14930)
- Neisseria meningitidis serogroup A / serotype 4A (strain DSM 15465 / Z2491): msrAB, Peptide methionine sulfoxide reductase MsrA/MsrB (Q9JWM8)
- Neisseria meningitidis serogroup B (strain ATCC BAA-335 / MC58): msrAB, Peptide methionine sulfoxide reductase MsrA/MsrB (Q9K1N8)
- Nitratiruptor sp. (strain SB155-2): msrA, Peptide methionine sulfoxide reductase MsrA (A6Q418; by sequence model)
- Nitrobacter winogradskyi (strain ATCC 25391 / DSM 10237 / CIP 104748 / NCIMB 11846 / Nb-255): msrA, Peptide methionine sulfoxide reductase MsrA (Q3SU08; by sequence model)
- Nocardia farcinica (strain IFM 10152): msrA, Peptide methionine sulfoxide reductase MsrA (Q5YUS0; by sequence model)
- Nostoc sp. (strain PCC 7120 / SAG 25.82 / UTEX 2576): msrA2, Peptide methionine sulfoxide reductase MsrA 2 (Q8YWD8); msrA1, Peptide methionine sulfoxide reductase MsrA 1 (Q8YXZ4)
- Paenarthrobacter aurescens (strain TC1): msrA, Peptide methionine sulfoxide reductase MsrA (A1R7D2; by sequence model)
- Parafrankia sp. (strain EAN1pec): msrA, Peptide methionine sulfoxide reductase MsrA (A8L177; by sequence model)
- Paramagnetospirillum magneticum (strain ATCC 700264 / AMB-1) (Magnetospirillum magneticum): msrA, Peptide methionine sulfoxide reductase MsrA (Q2W5W8; by sequence model)
- Pasteurella multocida (strain Pm70): msrA, Peptide methionine sulfoxide reductase MsrA (Q9CN40; by sequence model)
- Pectobacterium atrosepticum (strain SCRI 1043 / ATCC BAA-672) (Erwinia carotovora subsp. atroseptica): msrA, Peptide methionine sulfoxide reductase MsrA (Q6D151; by sequence model)
- Pectobacterium carotovorum subsp. carotovorum (strain PC1): msrA, Peptide methionine sulfoxide reductase MsrA (C6DDM6; by sequence model)
- Pelagibacter ubique (strain HTCC1062): msrA, Peptide methionine sulfoxide reductase MsrA (Q4FP80; by sequence model)
- Photobacterium profundum (strain SS9): msrA, Peptide methionine sulfoxide reductase MsrA (Q6LV65; by sequence model)
- Photorhabdus laumondii subsp. laumondii (strain DSM 15139 / CIP 105565 / TT01) (Photorhabdus luminescens subsp. laumondii): msrA, Peptide methionine sulfoxide reductase MsrA (Q7MYW1; by sequence model)
- Picrophilus torridus (strain ATCC 700027 / DSM 9790 / JCM 10055 / NBRC 100828 / KAW 2/3): msrA, Peptide methionine sulfoxide reductase MsrA (Q6L2S4; by sequence model)
- Polynucleobacter asymbioticus (strain DSM 18221 / CIP 109841 / QLW-P1DMWA-1) (Polynucleobacter necessarius subsp. asymbioticus): msrA, Peptide methionine sulfoxide reductase MsrA (A4SWL6; by sequence model)
- Pseudarthrobacter chlorophenolicus (strain ATCC 700700 / DSM 12829 / CIP 107037 / JCM 12360 / KCTC 9906 / NCIMB 13794 / A6) (Arthrobacter chlorophenolicus): msrA, Peptide methionine sulfoxide reductase MsrA (B8HA70; by sequence model)
- Pseudomonas aeruginosa (strain ATCC 15692 / DSM 22644 / CIP 104116 / JCM 14847 / LMG 12228 / 1C / PRS 101 / PAO1): msrA, Peptide methionine sulfoxide reductase MsrA (Q9HUF1)
- Pseudomonas aeruginosa (strain LESB58): msrA, Peptide methionine sulfoxide reductase MsrA (B7V3B1; by sequence model)
- Pseudomonas aeruginosa (strain UCBPP-PA14): msrA, Peptide methionine sulfoxide reductase MsrA (Q02EZ9; by sequence model)
- Pseudomonas entomophila (strain DSM 28517 / CCUG 61470 / CECT 7985 / L48): msrA, Peptide methionine sulfoxide reductase MsrA (Q1I3L0; by sequence model)
- Pseudomonas fluorescens: msrA, Peptide methionine sulfoxide reductase MsrA (O69761; by sequence model)
- Pseudomonas putida (strain ATCC 47054 / DSM 6125 / CFBP 8728 / NCIMB 11950 / KT2440): msrA, Peptide methionine sulfoxide reductase MsrA (Q88QZ8; by sequence model)
- Pseudomonas putida (strain GB-1): msrA, Peptide methionine sulfoxide reductase MsrA (B0KJ25; by sequence model)
- Pseudomonas putida (strain W619): msrA, Peptide methionine sulfoxide reductase MsrA (B1JE82; by sequence model)
- Pseudomonas savastanoi pv. phaseolicola (strain 1448A / Race 6) (Pseudomonas syringae pv. phaseolicola (strain 1448A / Race 6)): msrA, Peptide methionine sulfoxide reductase MsrA (Q48CJ2; by sequence model)
- Pseudomonas syringae pv. syringae (strain B728a): msrA, Peptide methionine sulfoxide reductase MsrA (Q4ZM24; by sequence model)
- Pseudomonas syringae pv. tomato (strain ATCC BAA-871 / DC3000): msrA, Peptide methionine sulfoxide reductase MsrA (Q88AI5; by sequence model)
- Psychrobacter arcticus (strain DSM 17307 / VKM B-2377 / 273-4): msrA, Peptide methionine sulfoxide reductase MsrA (Q4FQB0; by sequence model)
- Psychrobacter cryohalolentis (strain ATCC BAA-1226 / DSM 17306 / VKM B-2378 / K5): msrA, Peptide methionine sulfoxide reductase MsrA (Q1Q8I3; by sequence model)
- Psychrobacter sp. (strain PRwf-1): msrA, Peptide methionine sulfoxide reductase MsrA (A5WC53; by sequence model)
- Ralstonia nicotianae (strain ATCC BAA-1114 / GMI1000) (Ralstonia solanacearum): msrA, Peptide methionine sulfoxide reductase MsrA (Q8Y1C6; by sequence model)
- Rhizobium meliloti (strain 1021) (Ensifer meliloti) (Sinorhizobium meliloti): msrA2, Peptide methionine sulfoxide reductase MsrA 2 (Q92LI5); msrA1, Peptide methionine sulfoxide reductase MsrA 1 (Q92SY7); msrA3, Peptide methionine sulfoxide reductase MsrA 3 (Q92Y45)
- Rhodopirellula baltica (strain DSM 10527 / NCIMB 13988 / SH1): msrA2, Peptide methionine sulfoxide reductase MsrA 2 (Q7UJI2; by sequence model); msrA1, Peptide methionine sulfoxide reductase MsrA 1 (Q7UJK0; by sequence model)
- Rhodospirillum centenum (strain ATCC 51521 / SW): msrA, Peptide methionine sulfoxide reductase MsrA (B6IS04; by sequence model)
- Rhodospirillum rubrum (strain ATCC 11170 / ATH 1.1.1 / DSM 467 / LMG 4362 / NCIMB 8255 / S1): msrA, Peptide methionine sulfoxide reductase MsrA (Q2RRT3; by sequence model)
- Rippkaea orientalis (strain PCC 8801 / RF-1) (Cyanothece sp. (strain PCC 8801)): msrA, Peptide methionine sulfoxide reductase MsrA (B7K079; by sequence model)
- Ruthia magnifica subsp. Calyptogena magnifica: msrA, Peptide methionine sulfoxide reductase MsrA (A1AWS4; by sequence model)
- Saccharolobus solfataricus (strain ATCC 35092 / DSM 1617 / JCM 11322 / P2) (Sulfolobus solfataricus): msrA, Peptide methionine sulfoxide reductase MsrA (Q97Y45; by sequence model)
- Saccharomyces cerevisiae (strain ATCC 204508 / S288c) (Baker's yeast): MXR1, Peptide methionine sulfoxide reductase (P40029)
- Saccharophagus degradans (strain 2-40 / ATCC 43961 / DSM 17024): msrA, Peptide methionine sulfoxide reductase MsrA (Q21JK7; by sequence model)
- Salinispora arenicola (strain CNS-205): msrA, Peptide methionine sulfoxide reductase MsrA (A8M3K6; by sequence model)
- Salinispora tropica (strain ATCC BAA-916 / DSM 44818 / JCM 13857 / NBRC 105044 / CNB-440): msrA, Peptide methionine sulfoxide reductase MsrA (A4X3E5; by sequence model)
- Salmonella agona (strain SL483): msrA, Peptide methionine sulfoxide reductase MsrA (B5F3D4; by sequence model)
- Salmonella arizonae (strain ATCC BAA-731 / CDC346-86 / RSK2980): msrA, Peptide methionine sulfoxide reductase MsrA (A9MEZ2; by sequence model)
- Salmonella choleraesuis (strain SC-B67): msrA, Peptide methionine sulfoxide reductase MsrA (Q57GH3; by sequence model)
- Salmonella dublin (strain CT_02021853): msrA, Peptide methionine sulfoxide reductase MsrA (B5FSB9; by sequence model)
- Salmonella enteritidis PT4 (strain P125109): msrA, Peptide methionine sulfoxide reductase MsrA (B5R0T7; by sequence model)
- Salmonella gallinarum (strain 287/91 / NCTC 13346): msrA, Peptide methionine sulfoxide reductase MsrA (B5R9G7; by sequence model)
- Salmonella heidelberg (strain SL476): msrA, Peptide methionine sulfoxide reductase MsrA (B4TFF2; by sequence model)
- Salmonella newport (strain SL254): msrA, Peptide methionine sulfoxide reductase MsrA (B4T3H1; by sequence model)
- Salmonella paratyphi A (strain AKU_12601): msrA, Peptide methionine sulfoxide reductase MsrA (B5BKM8; by sequence model)
- Salmonella paratyphi A (strain ATCC 9150 / SARB42): msrA, Peptide methionine sulfoxide reductase MsrA (Q5PJ81; by sequence model)
- Salmonella paratyphi B (strain ATCC BAA-1250 / SPB7): msrA, Peptide methionine sulfoxide reductase MsrA (A9N540; by sequence model)
- Salmonella paratyphi C (strain RKS4594): msrA, Peptide methionine sulfoxide reductase MsrA (C0Q6H8; by sequence model)
- Salmonella schwarzengrund (strain CVM19633): msrA, Peptide methionine sulfoxide reductase MsrA (B4TT49; by sequence model)
- Salmonella typhi: msrA, Peptide methionine sulfoxide reductase MsrA (Q8Z150; by sequence model)
- Salmonella typhimurium (strain LT2 / SGSC1412 / ATCC 700720): msrA, Peptide methionine sulfoxide reductase MsrA (Q8ZK71; by sequence model)
- Schizosaccharomyces pombe (strain 972 / ATCC 24843) (Fission yeast): mxr1, Probable peptide methionine sulfoxide reductase (Q09859)
- Serratia proteamaculans (strain 568): msrA, Peptide methionine sulfoxide reductase MsrA (A8G8X6; by sequence model)
- Shigella boydii serotype 18 (strain CDC 3083-94 / BS512): msrA, Peptide methionine sulfoxide reductase MsrA (B2TZL3; by sequence model)
- Shigella boydii serotype 4 (strain Sb227): msrA, Peptide methionine sulfoxide reductase MsrA (Q31TF9; by sequence model)
- Shigella dysenteriae serotype 1 (strain Sd197): msrA, Peptide methionine sulfoxide reductase MsrA (Q328B8; by sequence model)
- Shigella flexneri: msrA, Peptide methionine sulfoxide reductase MsrA (P0A745)
- Shigella flexneri serotype 5b (strain 8401): msrA, Peptide methionine sulfoxide reductase MsrA (Q0SXG5; by sequence model)
- Shigella sonnei (strain Ss046): msrA, Peptide methionine sulfoxide reductase MsrA (Q3YUC8; by sequence model)
- Solanum lycopersicum (Tomato) (Lycopersicon esculentum): E4, Peptide methionine sulfoxide reductase (P54153)
- Staphylococcus aureus (strain COL): msrA, Peptide methionine sulfoxide reductase MsrA (Q5HG58; by sequence model)
- Staphylococcus aureus (strain MRSA252): msrA2, Peptide methionine sulfoxide reductase MsrA 2 (Q6GGY3; by sequence model); msrA1, Peptide methionine sulfoxide reductase MsrA 1 (Q6GH44; by sequence model)
- Staphylococcus aureus (strain MSSA476): msrA2, Peptide methionine sulfoxide reductase MsrA 2 (Q6G9D7; by sequence model); msrA1, Peptide methionine sulfoxide reductase MsrA 1 (Q6G9J8; by sequence model)
- Staphylococcus aureus (strain MW2): msrA1, Peptide methionine sulfoxide reductase MsrA 1 (P0A083); msrA2, Peptide methionine sulfoxide reductase MsrA 2 (P0A085)
- Staphylococcus aureus (strain NCTC 8325 / PS 47): msrA1, Peptide methionine sulfoxide reductase MsrA 1 (P0A084); msrA2, Peptide methionine sulfoxide reductase MsrA 2 (P0A086)
- Streptococcus agalactiae serotype III (strain NEM316): msrA, Peptide methionine sulfoxide reductase MsrA (Q8E434; by sequence model)
- Streptococcus agalactiae serotype Ia (strain ATCC 27591 / A909 / CDC SS700): msrA, Peptide methionine sulfoxide reductase MsrA (Q3K013; by sequence model)
- Streptococcus agalactiae serotype V (strain ATCC BAA-611 / 2603 V/R): msrA, Peptide methionine sulfoxide reductase MsrA (Q8DYH1; by sequence model)
- Streptococcus equi subsp. equi (strain 4047): msrA, Peptide methionine sulfoxide reductase MsrA (C0MBS9; by sequence model)
- Streptococcus equi subsp. zooepidemicus (strain H70): msrA, Peptide methionine sulfoxide reductase MsrA (C0MCD1; by sequence model)
- Streptococcus equi subsp. zooepidemicus (strain MGCS10565): msrA, Peptide methionine sulfoxide reductase MsrA (B4U465; by sequence model)
- Streptococcus gordonii (strain Challis / ATCC 35105 / BCRC 15272 / CH1 / DL1 / V288): msrAB, Peptide methionine sulfoxide reductase MsrA/MsrB (Q9LAM9)
- Streptococcus mutans serotype c (strain ATCC 700610 / UA159): msrA, Peptide methionine sulfoxide reductase MsrA (Q8DSY4; by sequence model)
- Streptococcus pneumoniae serotype 4 (strain ATCC BAA-334 / TIGR4): msrAB1, Peptide methionine sulfoxide reductase MsrA/MsrB 1 (P0A3Q9); msrAB2, Peptide methionine sulfoxide reductase MsrA/MsrB 2 (P65443)
- Streptococcus pyogenes serotype M1: msrAB, Peptide methionine sulfoxide reductase MsrA/MsrB (Q99YT1); msrA, Peptide methionine sulfoxide reductase MsrA (Q9A149; by sequence model)
- Streptococcus pyogenes serotype M12 (strain MGAS2096): msrA, Peptide methionine sulfoxide reductase MsrA (Q1JD56; by sequence model)
- Streptococcus pyogenes serotype M12 (strain MGAS9429): msrA, Peptide methionine sulfoxide reductase MsrA (Q1JN29; by sequence model)
- Streptococcus pyogenes serotype M18 (strain MGAS8232): msrAB, Peptide methionine sulfoxide reductase MsrA/MsrB (Q8P046); msrA, Peptide methionine sulfoxide reductase MsrA (Q8P272; by sequence model)
- Streptococcus pyogenes serotype M2 (strain MGAS10270): msrA, Peptide methionine sulfoxide reductase MsrA (Q1JI75; by sequence model)
- Streptococcus pyogenes serotype M28 (strain MGAS6180): msrA, Peptide methionine sulfoxide reductase MsrA (Q48UX4; by sequence model)
- Streptococcus pyogenes serotype M3 (strain ATCC BAA-595 / MGAS315): msrA.2, Peptide methionine sulfoxide reductase MsrA (P0DC38; by sequence model); msrAB, Peptide methionine sulfoxide reductase MsrA/MsrB (P0DC40)
- Streptococcus pyogenes serotype M3 (strain SSI-1): msrA.2, Peptide methionine sulfoxide reductase MsrA (P0DC39; by sequence model); msrAB, Peptide methionine sulfoxide reductase MsrA/MsrB (P0DC41)
- Streptococcus pyogenes serotype M49 (strain NZ131): msrA, Peptide methionine sulfoxide reductase MsrA (B5XK66; by sequence model)
- Streptococcus pyogenes serotype M5 (strain Manfredo): msrA, Peptide methionine sulfoxide reductase MsrA (A2RG28; by sequence model)
- Streptococcus pyogenes serotype M6 (strain ATCC BAA-946 / MGAS10394): msrAB, Peptide methionine sulfoxide reductase MsrA/MsrB (Q5XAX5); msrA, Peptide methionine sulfoxide reductase MsrA (Q5XDH1; by sequence model)
- Streptococcus uberis (strain ATCC BAA-854 / 0140J): msrA, Peptide methionine sulfoxide reductase MsrA (B9DRF3; by sequence model)
- Streptomyces avermitilis (strain ATCC 31267 / DSM 46492 / JCM 5070 / NBRC 14893 / NCIMB 12804 / NRRL 8165 / MA-4680): msrA, Peptide methionine sulfoxide reductase MsrA (Q82I51; by sequence model)
- Streptomyces coelicolor (strain ATCC BAA-471 / A3(2) / M145): msrA, Peptide methionine sulfoxide reductase MsrA (Q9EWF7; by sequence model)
- Streptomyces griseus subsp. griseus (strain JCM 4626 / CBS 651.72 / NBRC 13350 / KCC S-0626 / ISP 5235): msrA, Peptide methionine sulfoxide reductase MsrA (B1W2P8; by sequence model)
- Sulfolobus acidocaldarius (strain ATCC 33909 / DSM 639 / JCM 8929 / NBRC 15157 / NCIMB 11770): msrA, Peptide methionine sulfoxide reductase MsrA (Q4J9L3; by sequence model)
- Synechocystis sp. (strain ATCC 27184 / PCC 6803 / Kazusa): msrA1, Peptide methionine sulfoxide reductase MsrA 1 (P72622); msrA2, Peptide methionine sulfoxide reductase MsrA 2 (P72800)
- Thermoactinomyces vulgaris: msrA, Peptide methionine sulfoxide reductase MsrA (Q9AJF7; by sequence model)
- Thermus thermophilus (strain ATCC 27634 / DSM 579 / HB8): msrA, Peptide methionine sulfoxide reductase MsrA (Q53W34; by sequence model)
- Thermus thermophilus (strain ATCC BAA-163 / DSM 7039 / HB27): msrA, Peptide methionine sulfoxide reductase MsrA (Q746G0; by sequence model)
- Treponema pallidum (strain DSM 117211 / Nichols): msrAB, Peptide methionine sulfoxide reductase MsrB/MsrA (O83641)
- Trichodesmium erythraeum (strain IMS101): msrA, Peptide methionine sulfoxide reductase MsrA (Q119G2; by sequence model)
- Ureaplasma parvum serovar 3 (strain ATCC 27815 / 27 / NCTC 11736): msrA, Peptide methionine sulfoxide reductase MsrA (B1AIS8; by sequence model)
- Ureaplasma parvum serovar 3 (strain ATCC 700970): msrA, Peptide methionine sulfoxide reductase MsrA (Q9PQK2; by sequence model)
- Ureaplasma urealyticum serovar 10 (strain ATCC 33699 / Western): msrA, Peptide methionine sulfoxide reductase MsrA (B5ZB99; by sequence model)
- Vesicomyosocius okutanii subsp. Calyptogena okutanii (strain HA): msrA, Peptide methionine sulfoxide reductase MsrA (A5CWI5; by sequence model)
- Vibrio cholerae serotype O1 (strain ATCC 39315 / El Tor Inaba N16961): msrAB, Peptide methionine sulfoxide reductase MsrA/MsrB (Q9KLX6); msrA, Peptide methionine sulfoxide reductase MsrA (Q9KP30)
- Vibrio cholerae serotype O1 (strain ATCC 39541 / Classical Ogawa 395 / O395): msrA, Peptide methionine sulfoxide reductase MsrA (A5F587; by sequence model)
- Vibrio cholerae serotype O1 (strain M66-2): msrA, Peptide methionine sulfoxide reductase MsrA (C3LRL2; by sequence model)
- Vibrio parahaemolyticus serotype O3:K6 (strain RIMD 2210633): msrA, Peptide methionine sulfoxide reductase MsrA (Q87SW6; by sequence model)
- Vibrio vulnificus (strain CMCP6): msrA, Peptide methionine sulfoxide reductase MsrA (Q8DE84; by sequence model)
- Xanthomonas campestris pv. campestris (strain 8004): msrA, Peptide methionine sulfoxide reductase MsrA (Q4UR77; by sequence model)
- Xanthomonas campestris pv. campestris (strain ATCC 33913 / DSM 3586 / NCPPB 528 / LMG 568 / P 25): msrA, Peptide methionine sulfoxide reductase MsrA (Q8PCA6; by sequence model)
- Xanthomonas campestris pv. campestris (strain B100): msrA, Peptide methionine sulfoxide reductase MsrA (B0RUE7; by sequence model)
- Xanthomonas citri pv. citri (strain 306): msrA, Peptide methionine sulfoxide reductase MsrA (Q8PNY8; by sequence model)
- Xanthomonas euvesicatoria pv. vesicatoria (strain 85-10) (Xanthomonas campestris pv. vesicatoria): msrA, Peptide methionine sulfoxide reductase MsrA (Q3BX45; by sequence model)
- Xanthomonas oryzae pv. oryzae (strain MAFF 311018): msrA, Peptide methionine sulfoxide reductase MsrA (Q2NZR7; by sequence model)
- Xanthomonas oryzae pv. oryzae (strain PXO99A): msrA, Peptide methionine sulfoxide reductase MsrA (B2SQI9; by sequence model)
- Xanthomonas phaseoli pv. phaseoli (Xanthomonas campestris pv. phaseoli): msrA, Peptide methionine sulfoxide reductase MsrA (Q8VS50; by sequence model)
- Xylella fastidiosa (strain 9a5c): msrA, Peptide methionine sulfoxide reductase MsrA (Q9PC45)
- Xylella fastidiosa (strain M12): msrA, Peptide methionine sulfoxide reductase MsrA (B0U2B7; by sequence model)
- Xylella fastidiosa (strain M23): msrA, Peptide methionine sulfoxide reductase MsrA (B2I4P8; by sequence model)
- Xylella fastidiosa (strain Temecula1 / ATCC 700964): msrA, Peptide methionine sulfoxide reductase MsrA (Q87D27; by sequence model)
- Yersinia enterocolitica serotype O:8 / biotype 1B (strain NCTC 13174 / 8081): msrA, Peptide methionine sulfoxide reductase MsrA (A1JIU0; by sequence model)
- Yersinia pestis: msrA, Peptide methionine sulfoxide reductase MsrA (Q8ZB94; by sequence model)
- Yersinia pestis (strain Pestoides F): msrA, Peptide methionine sulfoxide reductase MsrA (A4TRL2; by sequence model)
- Yersinia pestis bv. Antiqua (strain Angola): msrA, Peptide methionine sulfoxide reductase MsrA (A9R574; by sequence model)
- Yersinia pestis bv. Antiqua (strain Antiqua): msrA, Peptide methionine sulfoxide reductase MsrA (Q1CBX8; by sequence model)
- Yersinia pestis bv. Antiqua (strain Nepal516): msrA, Peptide methionine sulfoxide reductase MsrA (Q1CEI4; by sequence model)
- Yersinia pseudotuberculosis serotype I (strain IP32953): msrA, Peptide methionine sulfoxide reductase MsrA (Q66F89; by sequence model)
- Yersinia pseudotuberculosis serotype IB (strain PB1/+): msrA, Peptide methionine sulfoxide reductase MsrA (B2K2M6; by sequence model)
- Yersinia pseudotuberculosis serotype O:1b (strain IP 31758): msrA, Peptide methionine sulfoxide reductase MsrA (A7FMV2; by sequence model)
- Yersinia pseudotuberculosis serotype O:3 (strain YPIII): msrA, Peptide methionine sulfoxide reductase MsrA (B1JML1; by sequence model)

Literature: PMID:37234, PMID:6999943, PMID:15680228
